MNXR171526: reaction in the MetaNetX namespace

Reaction: reduced [NADPH--hemoprotein reductase] (MNXM1090405) + (9Z,12Z)-octadecadienoate (MNXM1108069) + O2 (MNXM735438) = oxidized [NADPH--hemoprotein reductase] (MNXM1090406) + 18-hydroxy-(9Z,12Z)-octadecadienoate (MNXM150265) + H2O (WATER)
Not balanced or not checked.
Compounds:
- reduced [NADPH--hemoprotein reductase] (MNXM1090405; rheaG:11964)
- (9Z,12Z)-octadecadienoate (MNXM1108069; chebi:30245), C18H31O2, charge -1, SMILES CCCCC/C=C\C/C=C\CCCCCCCC(=O)[O-]
- O2 (MNXM735438; chebi:15379), O2, charge 0, SMILES O=O
- oxidized [NADPH--hemoprotein reductase] (MNXM1090406; rheaG:11965)
- 18-hydroxy-(9Z,12Z)-octadecadienoate (MNXM150265; chebi:132029), C18H31O3, charge -1, SMILES O=C([O-])CCCCCCC/C=C\C/C=C\CCCCCO
- H2O (WATER; mnx:WATER), H2O, charge 0, SMILES [H]O[H]

The same reaction in each source database:
- Rhea 60580: (9Z,12Z)-octadecadienoate + reduced [NADPH--hemoprotein reductase] + O2 = 18-hydroxy-(9Z,12Z)-octadecadienoate + oxidized [NADPH--hemoprotein reductase] + H2O + H(+)
